9,14-Decaketide intermediate 1 (cpd19602) in ModelSEED biochemistry

formula C20H17O8RS, charge 0; SMILES *SC(=O)CC(=O)CC(=O)Cc1cc2cc(O)cc(O)c2c(O)c1C(=O)CC(C)=O

KEGG C18337

Formed in:
- 3,5,7,9,11,13,15,17,19-Nonaoxo-eicosanoyl-[acp] <=> 2 H2O + 9,14-Decaketide intermediate 1 (rxn16129, EC 4.2.1.-)
Consumed in:
- 9,14-Decaketide intermediate 1 <=> H+ + Tetracenomycin F2 + ACP (rxn16196)